Organism: Aeropyrum pernix (strain ATCC 700893 / DSM 11879 / JCM 9820 / NBRC 100138 / K1)

Sub-pathway: glycine from L-serine
Step 1 of 1: Serine hydroxymethyltransferase, gene glyA (APE_1962.1), UniProt Q9YAH7, EC 2.1.2.-
  Cofactors: pyridoxal 5'-phosphate
  Location: Cytoplasm
  Function: Catalyzes the reversible interconversion of serine and glycine with a modified folate serving as the one-carbon carrier. Also exhibits a pteridine-independent aldolase activity toward beta-hydroxyamino acids, producing glycine and aldehydes, via a retro-aldol mechanism.
  Evidence for the pathway: by sequence model

Pathway: glycine biosynthesis (amino-acid biosynthesis) in Aeropyrum pernix (strain ATCC 700893 / DSM 11879 / JCM 9820 / NBRC 100138 / K1).
